MNXR181313: alcohol dehydrogenase [NAD(P)+]

Reaction: NADH (MNXM10) + (R)-(+)-citronellal (MNXM5387) = neral (MNXM1368414) + NAD(+) (MNXM8)
Not balanced or not checked.
Compounds:
- NADH (MNXM10; chebi:57945), C21H27N7O14P2, charge -2, SMILES NC(=O)C1=CN([C@@H]2O[C@H](COP(=O)([O-])OP(=O)([O-])OC[C@H]3O[C@@H](N4C=NC5=C4N=CN=C5N)[C@H](O)[C@@H]3O)[C@@H](O)[C@H]2O)C=CC1
- (R)-(+)-citronellal (MNXM5387; chebi:299), C10H18O, charge 0, SMILES CC(C)=CCC[C@@H](C)CC=O
- neral (MNXM1368414; chebi:29020), C10H16O, charge 0, SMILES CC(C)=CCC/C(C)=C\C=O
- NAD(+) (MNXM8; chebi:57540), C21H26N7O14P2, charge -1, SMILES NC(=O)C1=CC=C[N+]([C@@H]2O[C@H](COP(=O)([O-])OP(=O)([O-])OC[C@H]3O[C@@H](N4C=NC5=C4N=CN=C5N)[C@H](O)[C@@H]3O)[C@@H](O)[C@H]2O)=C1
EC numbers: 1.1.1.71 (alcohol dehydrogenase [NAD(P)(+)])

The same reaction in each source database:
- ModelSEED rxn35978 (alcohol dehydrogenase [NAD(P)+]; ALCOHOL-DEHYDROGENASE-NADP+-RXN.c.metaexp.CPD-12885_CPD-9762_NAD_NADH; alcohol dehydrogenase [NAD(P)]; alcohol:NAD(P)+ oxidoreductase; aldehyde reductase (NADPH/NADH); retinal reductase): NAD + 3 H+ + Neral = NADH + (R)-(+)-Citronellal
